The Pro-Pro-Glu Outer Membrane Porin (PPE) Family (TC 1.B.94)
============================================================

Transporter Classification Database family. Class 1: Channels/Pores; subclass 1.B: β-Barrel Porins. Superfamily: Actinobacterial Outer Membrane Porin (A-OMP) Superfamily.

The Pro-Pro-Glu Actinobacterial Outer Membrane Porin (PPE) Family Mycobacterium tuberculosis and other bacteria belonging to the Gram + Actinobacterial phylum have unusual outer membranes that lacks canonical porin proteins typical of Gram negative bacteria for the transport of small solutes to the periplasm. However they do have β-barrel proteins, 40 of which have the PPE motif (Pajón et al. 2006). Wang et al. 2020 discovered that 3,3-bis-di(methylsulfonyl)propionamide (3bMP1) inhibits the growth of M. tuberculosis, and resistance to this compound is conferred by mutation within a member of the proline-proline-glutamate (PPE) family, PPE51 (TC# 1.B.94.1.1). Deletion of PPE51 rendered M. tuberculosis cells unable to replicate on propionamide, glucose, or glycerol. Growth was restored upon loss of the mycobacterial cell wall component phthiocerol dimycocerosate. Mutants in other proline-glutamate (PE)/PPE clusters, responsive to magnesium and phosphate, also showed a phthiocerol dimycocerosate-dependent growth compromise upon limitation of the corresponding substrate. Phthiocerol dimycocerosate determined the low permeability of the mycobacterial outer membrane, and the PE/PPE proteins apparently act as solute-specific channels (Wang et al. 2020). PE/PPEs probably play roles as nutrient-specific outer membrane 'porins' for selective uptake of small molecular nutrients and as possible molecular export transporters (Ehtram et al. 2021). Proteomic analyses were used to identify crucial ESX-5 substrates, confirming that all detectable PE and PPE proteins in the cell surface and cell envelope fractions were routed through ESX-5 (Ates et al. 2015).